EC 1.1.1.284: S-(hydroxymethyl)glutathione dehydrogenase (BRENDA) (part 7 of 11)

Protein in Cucumis sativus: studied in [Kubienova 2014]; A0A0A0KBZ1 [Jahnova 2019]
Natural substrates and products in Cucumis sativus: in the dehydrogenase mode, GSNOR using NAD+ as a coenzyme the oxidation of S-hydroxymethylglutathione (HMGSH), spontaneously formed from formaldehyde and glutathione to S-formylglutathione, which is further hydrolyzed to glutathione and formate by S-formylglutathione hydrolase. In the reductase mode, GSNOR catalyzes the reduction of S-nitrosoglutathione (GSNO) using NADH to an unstable intermediate N-hydroxysulfinamide (GSNHOH). Depending on the local concentration of GSH, GSNHOH is either decomposed to glutathione disulfide (GSSG) and hydroxylamine at high GSH levels, or at low GSH levels spontaneously converts to glutathione sulfinamide (GSONH2), which can be hydrolyzed to glutathione sulfinic acid (GSOOH) and ammonia. Another factor involved in the regulation of GSNO turnover is the accessibility of NADH, a co-substrate in the reduction of GSNO [Jahnova 2019]; S-(hydroxymethyl)glutathione + NAD+ -> S-formylglutathione + NADH + H+ [Jahnova 2019]; S-nitrosoglutathione + NADH + H+ => GSSG + ammonia + NAD+ [Jahnova 2019]
Substrates and products in Cucumis sativus: plant GSNOR catalyzes the oxidation of HMGSH, geraniol, cinnamyl alcohol, omega-hydroxyfatty acids, and aliphatic alcohols with chains longer than four carbons, to corresponding aldehydes using NAD+ as a coenzyme. Short-chain alcohols, e.g. ethanol and propanol, are not enzyme substrates. In the reductase mode, plant GSNOR preferentially catalyzes the reduction of GSNO, while reactions with either aliphatic or aromatic aldehydes are insignificant [Jahnova 2019]
Cofactors in Cucumis sativus: GSNOR cannot use NADPH in the reduction of GSNO [Jahnova 2019]; NADH [Jahnova 2019]
Function in Cucumis sativus: evolution (GSNOR is evolutionarily conserved, it is reclassified as S-(hydroxymethyl)glutathione dehydrogenase (EC 1.1.1.284). FALDH and ADH3 are identical enzymes. GSNOR also is a Zn-dependent medium-chain class III alcohol dehydrogenase (ADH3, EC 1.1.1.1). GSNOR also is glutathione-dependent formaldehyde dehydrogenase (FALDH, EC 1.2.1.1). Eukaryotic GSNORs are highly conserved and unusually cysteine-rich proteins) [Jahnova 2019]; physiological function (S-nitrosoglutathione reductase (GSNOR) is the master regulator of protein S-nitrosation in plant NO signaling. GSNOR functions are mediated by its enzymatic activity, which catalyzes irreversible GSNO conversion to oxidized glutathione within the cellular catabolism of nitric oxide. GSNOR is involved in the maintenance of balanced levels of reactive nitrogen species and in the control of cellular redox state. Multiple functions of GSNOR in plant development via NO-dependent and -independent signaling mechanisms and in plant defense responses to abiotic and biotic stress conditions. It is the key enzyme of the regulation of S-nitrosation and formaldehyde detoxification. Via removing GSNO, GSNOR plays a critical role in the metabolism of RNSs, in the homeostasis of intracellular levels of NO and in control of the trans-nitrosation equilibrium between S-nitrosylated proteins and GSNO, the most common low-molecular weight S-nitrosothiol. In trans-nitrosation reactions, the nitroso group is transferred among thiols on proteins and low-molecular weight peptides. GSNO reduction by GSNOR is an irreversible reaction, and the products can no longer nitrosate cellular proteins. GSNOR is a cytosolic enzyme that catalyzes the NADH-dependent reduction of GSNO, leading to the formation of glutathione disulfide (GSSG) and ammonium. GSNOR also is glutathione-dependent formaldehyde dehydrogenase (FALDH, EC 1.2.1.1). The proper substrate for FALDH is the hemithioacetal S-hydroxymethylglutathione (HMGSH), formed nonenzymically from formaldehyde and glutathione. The enzyme is reclassified as S-(hydroxymethyl)glutathione dehydrogenase. Enzyme reactions overview. Since GSNOR cannot use NADPH in the reduction of GSNO, it is controlled by NADH availability and increasing levels of NADH are proposed to trigger the GSNO reduction. GSNOR enzymes themselves produce NADH in the process of the oxidation of formaldehyde, formaldehyde likely triggers the reduction of GSNO, regulation of the enzyme, overview. GSNOR is involved in plant responses to cold and heat stress) [Jahnova 2019]
Expression in Cucumis sativus: up-regulated (GSNOR activity is generally increased in all studied plants by all types of stress conditions) [Kubienova 2014]; enzyme expression levels at different light conditions in different tissues, overview [Jahnova 2019]; up-regulated (an increase in GSNOR activity in roots, stems, and leaves is observed in two genotypes of Cucumis spp., Curcumis sativus and Curcumis melo, exposed to mechanical damage of stem and leaf) [Jahnova 2019]
Localisation in Cucumis sativus: cytosol [Jahnova 2019]
Source tissue in Cucumis sativus: leaf (high level of activity) [Kubienova 2014]; root (low level of activity) [Kubienova 2014]; leaf [Jahnova 2019]; root [Jahnova 2019]; stem [Jahnova 2019]
Names used in Cucumis sativus: ADH3 [Jahnova 2019]; FALDH [Jahnova 2019]; GSNOR [Jahnova 2019]; HMGSH dehydrogenase [Jahnova 2019]; S-nitrosoglutathione reductase [Jahnova 2019]

Protein in Bos taurus: studied in [Strittmatter 1955, Uotila 1974, Pourmotabbed 1986]; 3 enzyme forms that are: F6.5, F6.2, F6.0 [Pourmotabbed 1989]
Substrates and products in Bos taurus: formaldehyde + glutathione + NAD+ -> S-formylglutathione + NADH + H+ [Strittmatter 1955, Pourmotabbed 1989, Uotila 1974]; formaldehyde + S-hydroxymethyl glutathione + NAD+ -> ? [Pourmotabbed 1989, Pourmotabbed 1986]; methylglyoxal + glutathione + NAD+ -> S-pyruvylglutathione + NADH [Uotila 1974, Pourmotabbed 1986]; formaldehyde + glutathione + NAD+ -> S-formylglutathione + NADH + H+ (the true substrate is a hemimercaptal, S-hydroxymethylglutathione, spontaneously formed from formaldehyde and glutathione) [Pourmotabbed 1986]
Cofactors in Bos taurus: NAD+ [Strittmatter 1955, Pourmotabbed 1989, Uotila 1974, Pourmotabbed 1986]
KM in Bos taurus: 0.008 mM for S-hydroxymethylglutathione [Pourmotabbed 1986]
kcat in Bos taurus: 1.05 s-1 for S-hydroxymethyl glutathione (enzyme form F6.0) [Pourmotabbed 1989]; 1.13 s-1 for S-hydroxymethyl glutathione (enzyme form F6.2) [Pourmotabbed 1989]; 1.42 s-1 for S-hydroxymethyl glutathione (enzyme form F6.5) [Pourmotabbed 1989]; 1.42 s-1 for S-hydroxymethyl glutathione [Pourmotabbed 1986]
Source tissue in Bos taurus: liver [Strittmatter 1955, Pourmotabbed 1989, Uotila 1974, Pourmotabbed 1986]; adrenal gland [Uotila 1974]; brain [Uotila 1974]
Subunits in Bos taurus: x * 41000, enzyme form F6.0, F6.2 and F6.5, SDS-PAGE [Pourmotabbed 1989]; dimer (2 * 41000, SDS-PAGE) [Pourmotabbed 1986]
Molecular weight in Bos taurus: 41000 Da (x * 41000, enzyme form F6.0, F6.2 and F6.5, SDS-PAGE) [Pourmotabbed 1989]; 41000 Da (2 * 41000, SDS-PAGE) [Pourmotabbed 1986]; 75000-78000 Da (gel filtration) [Pourmotabbed 1986]
pH optimum in Bos taurus: 7.9-8.2 [Strittmatter 1955]
Thermal stability in Bos taurus: 72 °C (5 min, complete inactivation) [Strittmatter 1955]

Protein in Brassica oleracea var. botrytis: ADH3 (J7GP93) [Ticha 2017]
Substrates and products in Brassica oleracea var. botrytis: S-(hydroxymethyl)glutathione + NAD+ -> S-formylglutathione + NADH + H+ [Ticha 2017]; S-nitrosoglutathione + NADH + H+ -> ? + NAD+ [Ticha 2017]
Inhibitors (-) in Brassica oleracea var. botrytis: Decanoic acid [Ticha 2017]; dodecanoic acid [Ticha 2017]; glutathione [Ticha 2017]; N6022 [Ticha 2017]; octanoic acid [Ticha 2017]
IC50 in Brassica oleracea var. botrytis: 0.00032 mM for N6022 (pH 8.0, 30°C) [Ticha 2017]; 0.55 mM for dodecanoic acid (pH 8.0, 30°C) [Ticha 2017]; 3.2 mM for glutathione (pH 8.0, 30°C) [Ticha 2017]; 4.6 mM for octanoic acid (pH 8.0, 30°C) [Ticha 2017]; 5.1 mM for Decanoic acid (pH 8.0, 30°C) [Ticha 2017]
KM in Brassica oleracea var. botrytis: 0.053 mM for S-nitrosoglutathione (pH 8.0, 30°C) [Ticha 2017]; 0.054 mM for NADH (pH 8.0, 30°C) [Ticha 2017]; 0.066 mM for S-(hydroxymethyl)glutathione (pH 8.0, 30°C) [Ticha 2017]
Expression in Brassica oleracea var. botrytis: GSNOR activity and gene expression peak during early developmental stages at 30 days after germination [Ticha 2017]
Subunits in Brassica oleracea var. botrytis: x * 41500, calculated [Ticha 2017]
Molecular weight in Brassica oleracea var. botrytis: 41500 Da [Ticha 2017]
Names used in Brassica oleracea var. botrytis: ADH3 [Ticha 2017]; GSNOR [Ticha 2017]

Protein in Solanum chmielewskii: ADH3 (E9ND19) [Jahnova 2020]
Natural substrates and products in Solanum chmielewskii: S-nitrosoglutathione + NADPH + H+ => GSSG + ammonia + NADP+ [Jahnova 2020]
Cofactors in Solanum chmielewskii: NADH [Jahnova 2020]
Metals and ions in Solanum chmielewskii: Zn2+ (required) [Jahnova 2020]
Function in Solanum chmielewskii: evolution (GSNOR expression and activity during development of Solanum spp. genotypes) [Jahnova 2020]; metabolism (role of S-nitrosoglutathione reductase in the regulation of reactive nitrogen species metabolism in Solanum spp., modeling, overview) [Jahnova 2020]; physiological function (key role of GSNOR and modulations of reactive nitrogen species (RNS) during plant development under normal conditions pointing to their involvement in molecular mechanisms of tomato responses to biotrophic pathogens on local and systemic levels) [Jahnova 2020]
Expression in Solanum chmielewskii: down-regulated (enzyme GSNOR is downregulated in plants infected with Pseudoidium neolycopersici, the causative agent of tomato powdery mildew. Solanum chmielewskii is slightly resistenant to Pseudoidium neolycopersici infection) [Jahnova 2020]
Source tissue in Solanum chmielewskii: leaf (mature and senescent) [Jahnova 2020]; GSNOR expression and activity during development of Solanum spp. genotypes. Highest expression levels in senescent leaves and stems, low in seedlings, moderate in mature leaves, apex, and roots, overview. GSNOR localizes mainly in the vascular tissue and epidermal cells of the leaf sections [Jahnova 2020]; root [Jahnova 2020]; seedling [Jahnova 2020]; shoot tip [Jahnova 2020]; stem [Jahnova 2020]
pH optimum in Solanum chmielewskii: 7.5 (assay at) [Jahnova 2020]
Temperature optimum in Solanum chmielewskii: 25 °C (assay at) [Jahnova 2020]
Cloning in Solanum chmielewskii: gene ADH3, recombinant expression of GFP-tagged enzyme in Solanum chmielewskii leaves, mainly in the vascular tissue and epidermal cells [Jahnova 2020]
Names used in Solanum chmielewskii: ADH3 [Jahnova 2020]; GSNOR [Jahnova 2020]; S-nitrosoglutathione reductase [Jahnova 2020]

Protein in Cucumis melo: LOC103498931 (A0A1S3CB00) [Jahnova 2019]
Natural substrates and products in Cucumis melo: in the dehydrogenase mode, GSNOR using NAD+ as a coenzyme the oxidation of S-hydroxymethylglutathione (HMGSH), spontaneously formed from formaldehyde and glutathione to S-formylglutathione, which is further hydrolyzed to glutathione and formate by S-formylglutathione hydrolase. In the reductase mode, GSNOR catalyzes the reduction of S-nitrosoglutathione (GSNO) using NADH to an unstable intermediate N-hydroxysulfinamide (GSNHOH). Depending on the local concentration of GSH, GSNHOH is either decomposed to glutathione disulfide (GSSG) and hydroxylamine at high GSH levels, or at low GSH levels spontaneously converts to glutathione sulfinamide (GSONH2), which can be hydrolyzed to glutathione sulfinic acid (GSOOH) and ammonia. Another factor involved in the regulation of GSNO turnover is the accessibility of NADH, a co-substrate in the reduction of GSNO [Jahnova 2019]; S-(hydroxymethyl)glutathione + NAD+ -> S-formylglutathione + NADH + H+ [Jahnova 2019]; S-nitrosoglutathione + NADH + H+ => GSSG + ammonia + NAD+ [Jahnova 2019]
Substrates and products in Cucumis melo: plant GSNOR catalyzes the oxidation of HMGSH, geraniol, cinnamyl alcohol, omega-hydroxyfatty acids, and aliphatic alcohols with chains longer than four carbons, to corresponding aldehydes using NAD+ as a coenzyme. Short-chain alcohols, e.g. ethanol and propanol, are not enzyme substrates. In the reductase mode, plant GSNOR preferentially catalyzes the reduction of GSNO, while reactions with either aliphatic or aromatic aldehydes are insignificant [Jahnova 2019]
Cofactors in Cucumis melo: GSNOR cannot use NADPH in the reduction of GSNO [Jahnova 2019]; NADH [Jahnova 2019]
Function in Cucumis melo: evolution (GSNOR is evolutionarily conserved, it is reclassified as S-(hydroxymethyl)glutathione dehydrogenase (EC 1.1.1.284). FALDH and ADH3 are identical enzymes. GSNOR also is a Zn-dependent medium-chain class III alcohol dehydrogenase (ADH3, EC 1.1.1.1). GSNOR also is glutathione-dependent formaldehyde dehydrogenase (FALDH, EC 1.2.1.1). Eukaryotic GSNORs are highly conserved and unusually cysteine-rich proteins) [Jahnova 2019]; physiological function (S-nitrosoglutathione reductase (GSNOR) is the master regulator of protein S-nitrosation in plant NO signaling. GSNOR functions are mediated by its enzymatic activity, which catalyzes irreversible GSNO conversion to oxidized glutathione within the cellular catabolism of nitric oxide. GSNOR is involved in the maintenance of balanced levels of reactive nitrogen species and in the control of cellular redox state. Multiple functions of GSNOR in plant development via NO-dependent and -independent signaling mechanisms and in plant defense responses to abiotic and biotic stress conditions. It is the key enzyme of the regulation of S-nitrosation and formaldehyde detoxification. Via removing GSNO, GSNOR plays a critical role in the metabolism of RNSs, in the homeostasis of intracellular levels of NO and in control of the trans-nitrosation equilibrium between S-nitrosylated proteins and GSNO, the most common low-molecular weight S-nitrosothiol. In trans-nitrosation reactions, the nitroso group is transferred among thiols on proteins and low-molecular weight peptides. GSNO reduction by GSNOR is an irreversible reaction, and the products can no longer nitrosate cellular proteins. GSNOR is a cytosolic enzyme that catalyzes the NADH-dependent reduction of GSNO, leading to the formation of glutathione disulfide (GSSG) and ammonium. GSNOR also is glutathione-dependent formaldehyde dehydrogenase (FALDH, EC 1.2.1.1). The proper substrate for FALDH is the hemithioacetal S-hydroxymethylglutathione (HMGSH), formed nonenzymatically from formaldehyde and glutathione. The enzyme is reclassified as S-(hydroxymethyl)glutathione dehydrogenase. Enzyme reactions overview. Since GSNOR cannot use NADPH in the reduction of GSNO, it is controlled by NADH availability and increasing levels of NADH are proposed to trigger the GSNO reduction. GSNOR enzymes themselves produce NADH in the process of the oxidation of formaldehyde, formaldehyde likely triggers the reduction of GSNO, regulation of the enzyme, overview. GSNOR is involved in plant responses to cold and heat stress) [Jahnova 2019]
Expression in Cucumis melo: enzyme expression levels at different light conditions in different tissues, overview [Jahnova 2019]; up-regulated (an increase in GSNOR activity in roots, stems, and leaves is observed in two genotypes of Cucumis spp., Curcumis sativus and Curcumis melo, exposed to mechanical damage of stem and leaf) [Jahnova 2019]
Localisation in Cucumis melo: cytosol [Jahnova 2019]
Source tissue in Cucumis melo: leaf [Jahnova 2019]; root [Jahnova 2019]; stem [Jahnova 2019]
Names used in Cucumis melo: ADH3 [Jahnova 2019]; FALDH [Jahnova 2019]; GSNOR [Jahnova 2019]; HMGSH dehydrogenase [Jahnova 2019]; S-nitrosoglutathione reductase [Jahnova 2019]

Protein in Aspergillus nidulans: ANIA_07632 (Q5AVP8) [Zhou 2016]
Substrates and products in Aspergillus nidulans: enzyme additionally has aldehyde reductase activity, acting on formaldehyde, acetaldehyde, propionaldehyde with 2-20% of the activity with S-nitrosoglutathione [Zhou 2016]; S-nitrosoglutathione + NADH + H+ -> glutathione disulfide + hydroxylamine + NH4+ + NAD+ [Zhou 2016]; S-nitrosoglutathione + NADPH + H+ -> glutathione disulfide + hydroxylamine + NH4+ + NADP+ [Zhou 2016]
Cofactors in Aspergillus nidulans: NADH (preferred over NADPH) [Zhou 2016]; NADPH (55% of the activity with NADH) [Zhou 2016]
KM in Aspergillus nidulans: 0.55 mM for S-nitrosoglutathione (pH 6.0, 37°C) [Zhou 2016]
Variants in Aspergillus nidulans: C100A (mutant is misfolded) [Zhou 2016]; C11A (about 55% of wild-type activity) [Zhou 2016]; C48A (about 5% of wild-type activity) [Zhou 2016]; R118A (about 75% of wild-type activity) [Zhou 2016]; T50A (about 85% of wild-type activity) [Zhou 2016]
Subunits in Aspergillus nidulans: dimer (2 * 40000, SDS-PAGE) [Zhou 2016]
Molecular weight in Aspergillus nidulans: 40000 Da (2 * 40000, SDS-PAGE) [Zhou 2016]; 75000 Da (gel filtration) [Zhou 2016]
pH optimum in Aspergillus nidulans: 6 [Zhou 2016]
Temperature optimum in Aspergillus nidulans: 37 °C [Zhou 2016]
Thermal stability in Aspergillus nidulans: 45 °C (4 min, 60% residual activity) [Zhou 2016]
Names used in Aspergillus nidulans: AN7632.2 [Zhou 2016]

Protein in Solanum habrochaites: ADH3 (E9ND18) [Jahnova 2020]
Natural substrates and products in Solanum habrochaites: S-nitrosoglutathione + NADH + H+ => GSSG + ammonia + NAD+ [Jahnova 2020]
Cofactors in Solanum habrochaites: NADH [Jahnova 2020]
Metals and ions in Solanum habrochaites: Zn2+ (required) [Jahnova 2020]
Function in Solanum habrochaites: evolution (GSNOR expression and activity during development of Solanum spp. genotypes) [Jahnova 2020]; metabolism (role of S-nitrosoglutathione reductase in the regulation of reactive nitrogen species metabolism in Solanum spp., modeling, overview) [Jahnova 2020]; physiological function (key role of GSNOR and modulations of reactive nitrogen species (RNS) during plant development under normal conditions pointing to their involvement in molecular mechanisms of tomato responses to biotrophic pathogens on local and systemic levels) [Jahnova 2020]
Expression in Solanum habrochaites: enzyme GSNOR is not downregulated in Solanum habrochaites plants infected with Pseudoidium neolycopersici, the causative agent of tomato powdery mildew, in contrast to the other Solanum ssp. Solanum habrochaites plants are resistant early after inoculation. Modulations of GSNOR activities in response to pathogen infection are found also on the systemic level in leaves above and below the inoculation site. Infection strongly increases nitrite reductase activity and gene expression in resistant Solanum habrochaites in contrast to susceptible Solanum lycopersicum [Jahnova 2020]
Source tissue in Solanum habrochaites: leaf (mature and senescent) [Jahnova 2020]; GSNOR expression and activity during development of Solanum spp. genotypes. Solanum habrochaites shows low expression in all tissues except for senescent leaves compared to other genotypes, overview [Jahnova 2020]; root [Jahnova 2020]; seedling [Jahnova 2020]; shoot tip [Jahnova 2020]; stem [Jahnova 2020]
pH optimum in Solanum habrochaites: 7.5 (assay at) [Jahnova 2020]
Temperature optimum in Solanum habrochaites: 25 °C (assay at) [Jahnova 2020]
Cloning in Solanum habrochaites: gene ADH3, recombinant expression of GFP-tagged enzyme in Solanum habrochaites leaves, mainly in the vascular tissue and epidermal cells [Jahnova 2020]
Names used in Solanum habrochaites: GSNOR [Jahnova 2020]; S-nitrosoglutathione reductase [Jahnova 2020]

Protein in Solanum tuberosum: Q2XPW7 [Jahnova 2019]
Natural substrates and products in Solanum tuberosum: in the dehydrogenase mode, GSNOR using NAD+ as a coenzyme the oxidation of S-hydroxymethylglutathione (HMGSH), spontaneously formed from formaldehyde and glutathione to S-formylglutathione, which is further hydrolyzed to glutathione and formate by S-formylglutathione hydrolase. In the reductase mode, GSNOR catalyzes the reduction of S-nitrosoglutathione (GSNO) using NADH to an unstable intermediate N-hydroxysulfinamide (GSNHOH). Depending on the local concentration of GSH, GSNHOH is either decomposed to glutathione disulfide (GSSG) and hydroxylamine at high GSH levels, or at low GSH levels spontaneously converts to glutathione sulfinamid (GSONH2), which can be hydrolyzed to glutathione sulfinic acid (GSOOH) and ammonia. Another factor involved in the regulation of GSNO turnover is the accessibility of NADH, a co-substrate in the reduction of GSNO [Jahnova 2019]; S-(hydroxymethyl)glutathione + NAD+ -> S-formylglutathione + NADH + H+ [Jahnova 2019]; S-nitrosoglutathione + NADH + H+ => GSSG + ammonia + NAD+ [Jahnova 2019]
Substrates and products in Solanum tuberosum: plant GSNOR catalyzes the oxidation of HMGSH, geraniol, cinnamyl alcohol, omega-hydroxyfatty acids, and aliphatic alcohols with chains longer than four carbons, to corresponding aldehydes using NAD+ as a coenzyme. Short-chain alcohols, e.g. ethanol and propanol, are not enzyme substrates. In the reductase mode, plant GSNOR preferentially catalyzes the reduction of GSNO, while reactions with either aliphatic or aromatic aldehydes are insignificant. GSNO is reduced with 15-20times higher catalytic efficiency compared to the oxidation of HMGSH [Jahnova 2019]
Cofactors in Solanum tuberosum: GSNOR cannot use NADPH in the reduction of GSNO [Jahnova 2019]; NADH [Jahnova 2019]
Function in Solanum tuberosum: evolution (GSNOR is evolutionarily conserved, it is reclassified as S-(hydroxymethyl)glutathione dehydrogenase (EC 1.1.1.284). FALDH and ADH3 are identical enzymes. GSNOR also is a Zn-dependent medium-chain class III alcohol dehydrogenase (ADH3, EC 1.1.1.1). GSNOR also is glutathione-dependent formaldehyde dehydrogenase (FALDH, EC 1.2.1.1). Eukaryotic GSNORs are highly conserved and unusually cysteine-rich proteins) [Jahnova 2019]; malfunction (a fast increase in S-nitrosothiol content and a reduction of the leaf photosynthesis ratio are a result of suppressed GSNOR activity with specific inhibitors) [Jahnova 2019]; physiological function (S-nitrosoglutathione reductase (GSNOR) is the master regulator of protein S-nitrosation in plant NO signaling. GSNOR functions are mediated by its enzymatic activity, which catalyzes irreversible GSNO conversion to oxidized glutathione within the cellular catabolism of nitric oxide. GSNOR is involved in the maintenance of balanced levels of reactive nitrogen species and in the control of cellular redox state. Multiple functions of GSNOR in plant development via NO-dependent and -independent signaling mechanisms and in plant defense responses to abiotic and biotic stress conditions. It is the key enzyme of the regulation of S-nitrosation and formaldehyde detoxification. Via removing GSNO, GSNOR plays a critical role in the metabolism of RNSs, in the homeostasis of intracellular levels of NO and in control of the trans-nitrosation equilibrium between S-nitrosylated proteins and GSNO, the most common low-molecular weight S-nitrosothiol. In trans-nitrosation reactions, the nitroso group is transferred among thiols on proteins and low-molecular weight peptides. GSNO reduction by GSNOR is an irreversible reaction, and the products can no longer nitrosate cellular proteins. GSNOR is a cytosolic enzyme that catalyzes the NADH-dependent reduction of GSNO, leading to the formation of glutathione disulfide (GSSG) and ammonium. GSNOR also is glutathione-dependent formaldehyde dehydrogenase (FALDH, EC 1.2.1.1). The proper substrate for FALDH is the hemithioacetal S-hydroxymethylglutathione (HMGSH), formed nonenzymatically from formaldehyde and glutathione. The enzyme is reclassified as S-(hydroxymethyl)glutathione dehydrogenase. Enzyme reactions overview. Since GSNOR cannot use NADPH in the reduction of GSNO, it is controlled by NADH availability and increasing levels of NADH are proposed to trigger the GSNO reduction. GSNOR enzymes themselves produce NADH in the process of the oxidation of formaldehyde, formaldehyde likely triggers the reduction of GSNO, regulation of the enzyme, overview. GSNOR modulates NO-induced nitrosative stress in rice plants grown under aluminum stress, which leads to accumulation of both ROSs and RNSs) [Jahnova 2019]
Expression in Solanum tuberosum: up-regulated (in potato plants exposed to aluminum, GSNOR activity is not affected in roots and it is increased by about 20% and 45% in leaves and stems, respectively) [Jahnova 2019]
Localisation in Solanum tuberosum: cytosol [Jahnova 2019]
Source tissue in Solanum tuberosum: leaf [Jahnova 2019]; stem [Jahnova 2019]
Names used in Solanum tuberosum: ADH3 [Jahnova 2019]; FALDH [Jahnova 2019]; GSNOR [Jahnova 2019]; HMGSH dehydrogenase [Jahnova 2019]; S-nitrosoglutathione reductase [Jahnova 2019]

Protein in Branchiostoma floridae: studied in [Godoy 2006]
Substrates and products in Branchiostoma floridae: S-hydroxymethylglutathione + NAD+ -> S-formylglutathione + NADH + H+ [Godoy 2006]; S-nitrosoglutathione + NADH -> GSH + NAD+ + NO [Godoy 2006]
Cofactors in Branchiostoma floridae: NAD+ [Godoy 2006]
KM in Branchiostoma floridae: 0.004 mM for S-hydroxymethylglutathione (in 0.1 M sodium diphosphate at pH 8.0) [Godoy 2006]; 0.008 mM for NAD+ (in 0.1 M sodium diphosphate at pH 7.5) [Godoy 2006]; 0.045 mM for NADH (in 0.1 M sodium diphosphate at pH 7.5) [Godoy 2006]; 0.056 mM for S-nitrosoglutathione (in 0.1 M sodium diphosphate at pH 8.0) [Godoy 2006]
kcat in Branchiostoma floridae: 2.5 s-1 for S-hydroxymethylglutathione [Godoy 2006]; 16.7 s-1 for S-nitrosoglutathione [Godoy 2006]
Source tissue in Branchiostoma floridae: gut [Godoy 2006]; dorsal region of the club-shaped gland [Godoy 2006]
Cloning in Branchiostoma floridae: expressed in Escherichia coli BL21 (DE3) cells [Godoy 2006]
Purification in Branchiostoma floridae: Talon metal affinity resin chromatography [Godoy 2006]
Names used in Branchiostoma floridae: ADH3 [Godoy 2006]; alcohol dehydrogenase class III [Godoy 2006]; FALDH [Godoy 2006]; Glutathione-dependent formaldehyde dehydrogenase [Godoy 2006]

Protein in Nicotiana tabacum: LOC107791841 (A0A1S3ZYT7) [Jahnova 2019]
Natural substrates and products in Nicotiana tabacum: in the dehydrogenase mode, GSNOR using NAD+ as a coenzyme the oxidation of S-hydroxymethylglutathione (HMGSH), spontaneously formed from formaldehyde and glutathione to S-formylglutathione, which is further hydrolyzed to glutathione and formate by S-formylglutathione hydrolase. In the reductase mode, GSNOR catalyzes the reduction of S-nitrosoglutathione (GSNO) using NADH to an unstable intermediate N-hydroxysulfinamide (GSNHOH). Depending on the local concentration of GSH, GSNHOH is either decomposed to glutathione disulfide (GSSG) and hydroxylamine at high GSH levels, or at low GSH levels spontaneously converts to glutathione sulfinamide (GSONH2), which can be hydrolyzed to glutathione sulfinic acid (GSOOH) and ammonia. Another factor involved in the regulation of GSNO turnover is the accessibility of NADH, a co-substrate in the reduction of GSNO [Jahnova 2019]; S-(hydroxymethyl)glutathione + NAD+ -> S-formylglutathione + NADH + H+ [Jahnova 2019]; S-nitrosoglutathione + NADH + H+ => GSSG + ammonia + NAD+ [Jahnova 2019]
Substrates and products in Nicotiana tabacum: plant GSNOR catalyzes the oxidation of HMGSH, geraniol, cinnamyl alcohol, omega-hydroxyfatty acids, and aliphatic alcohols with chains longer than four carbons, to corresponding aldehydes using NAD+ as a coenzyme. Short-chain alcohols, e.g. ethanol and propanol, are not enzyme substrates. In the reductase mode, plant GSNOR preferentially catalyzes the reduction of GSNO, while reactions with either aliphatic or aromatic aldehydes are insignificant [Jahnova 2019]
Cofactors in Nicotiana tabacum: GSNOR cannot use NADPH in the reduction of GSNO [Jahnova 2019]; NADH [Jahnova 2019]
Function in Nicotiana tabacum: evolution (GSNOR is evolutionarily conserved, it is reclassified as S-(hydroxymethyl)glutathione dehydrogenase (EC 1.1.1.284). FALDH and ADH3 are identical enzymes. GSNOR also is a Zn-dependent medium-chain class III alcohol dehydrogenase (ADH3, EC 1.1.1.1). GSNOR also is glutathione-dependent formaldehyde dehydrogenase (FALDH, EC 1.2.1.1). Eukaryotic GSNORs are highly conserved and unusually cysteine-rich proteins) [Jahnova 2019]; physiological function (S-nitrosoglutathione reductase (GSNOR) is the master regulator of protein S-nitrosation in plant NO signaling. GSNOR functions are mediated by its enzymatic activity, which catalyzes irreversible GSNO conversion to oxidized glutathione within the cellular catabolism of nitric oxide. GSNOR is involved in the maintenance of balanced levels of reactive nitrogen species and in the control of cellular redox state. Multiple functions of GSNOR in plant development via NO-dependent and -independent signaling mechanisms and in plant defense responses to abiotic and biotic stress conditions. It is the key enzyme of the regulation of S-nitrosation and formaldehyde detoxification. Via removing GSNO, GSNOR plays a critical role in the metabolism of RNSs, in the homeostasis of intracellular levels of NO and in control of the trans-nitrosation equilibrium between S-nitrosylated proteins and GSNO, the most common low-molecular weight S-nitrosothiol. In trans-nitrosation reactions, the nitroso group is transferred among thiols on proteins and low-molecular weight peptides. GSNO reduction by GSNOR is an irreversible reaction, and the products can no longer nitrosate cellular proteins. GSNOR is a cytosolic enzyme that catalyzes the NADH-dependent reduction of GSNO, leading to the formation of glutathione disulfide (GSSG) and ammonium. GSNOR also is glutathione-dependent formaldehyde dehydrogenase (FALDH, EC 1.2.1.1). The proper substrate for FALDH is the hemithioacetal S-hydroxymethylglutathione (HMGSH), formed nonenzymatically from formaldehyde and glutathione. The enzyme is reclassified as S-(hydroxymethyl)glutathione dehydrogenase. Enzyme reactions overview. Since GSNOR cannot use NADPH in the reduction of GSNO, it is controlled by NADH availability and increasing levels of NADH are proposed to trigger the GSNO reduction. GSNOR enzymes themselves produce NADH in the process of the oxidation of formaldehyde, formaldehyde likely triggers the reduction of GSNO, regulation of the enzyme, overview. GSNOR is involved in plant responses to cold and heat stress. NO and GSNO, as S-nitrosating agents, and GSNOR are found to be involved in the programmed cell death (PCD) induced by heat shock or H2O2 in tobacco (Nicotiana tabacum) bright yellow-2 cells) [Jahnova 2019]
Expression in Nicotiana tabacum: down-regulated (both GSNOR mRNA and protein levels are decreased in tobacco plants after treatment with jasmonic acid, the hormone implicated in the wounding signal transduction) [Jahnova 2019]
Localisation in Nicotiana tabacum: cytosol [Jahnova 2019]
Source tissue in Nicotiana tabacum: leaf [Jahnova 2019]; TBY-2 cell [Jahnova 2019]
Names used in Nicotiana tabacum: ADH3 [Jahnova 2019]; FALDH [Jahnova 2019]; GSNOR [Jahnova 2019]; HMGSH dehydrogenase [Jahnova 2019]; S-nitrosoglutathione reductase [Jahnova 2019]

References:
[Strittmatter 1955] Strittmatter, P.; Ball, E.G. Formaldehyde dehydrogenase, a glutathione-dependent enzyme system (1955), J. Biol. Chem., 213, 445-461.
[Pourmotabbed 1989] Pourmotabbed, T.; Shih, M.J.; Creighton, D.J. Bovine liver formaldehyde dehydrogenase. Kinetic and molecular properties (1989), J. Biol. Chem., 264, 17384-17388.
[Uotila 1974] Uotila, L.; Koivusalo, M. Formaldehyde dehydrogenase from human liver. Purification, properties, and evidence for the formation of glutathione thiol esters by the enzyme (1974), J. Biol. Chem., 249, 7653-7663.
[Pourmotabbed 1986] Pourmotabbed, T.; Creighton, D.J. Substrate specificity of bovine liver formaldehyde dehydrogenase (1986), J. Biol. Chem., 261, 14240-14244.
[Godoy 2006] Godoy, L.; Gonzalez-Duarte, R.; Albalat, R. S-Nitrosogluthathione reductase activity of amphioxus ADH3: insights into the nitric oxide metabolism (2006), Int. J. Biol. Sci., 2, 117-124.
[Zhou 2016] Zhou, Y.; Zhou, S.; Yu, H.; Li, J.; Xia, Y.; Li, B.; Wang, X.; Wang, P. Cloning and characterization of filamentous fungal S-nitrosoglutathione reductase from Aspergillus nidulans (2016), J. Microbiol. Biotechnol., 26, 928-937.
[Ticha 2017] Ticha, T.; Cincalova, L.; Kopecny, D.; Sedlarova, M.; Kopecna, M.; Luhova, L.; Petrivalsky, M. Characterization of S-nitrosoglutathione reductase from Brassica and Lactuca spp. and its modulation during plant development (2017), Nitric oxide, 68, 68-76.
[Kubienova 2014] Kubienova, L.; Ticha, T.; Jahnova, J.; Luhova, L.; Mieslerova, B.; Pet?ivalsky, M. Effect of abiotic stress stimuli on S-nitrosoglutathione reductase in plants (2014), Planta, 239, 139-146.
[Jahnova 2020] Jahnova, J.; Cincalova, L.; Sedlarova, M.; Jedelska, T.; Sekaninova, J.; Mieslerova, B.; Luhova, L.; Barroso, J.B.; Petrivalsky, M. Differential modulation of S-nitrosoglutathione reductase and reactive nitrogen species in wild and cultivated tomato genotypes during development and powdery mildew infection (2020), Plant Physiol. Biochem., 155, 297-310 .
[Jahnova 2019] Jahnova, J.; Luhova, L.; Petrivalsky, M. S-nitrosoglutathione reductase - the master regulator of protein S-nitrosation in plant NO signaling (2019), Plants (Basel), 8, 48 .